Curated chemical-gene interactions, Comparative Toxicogenomics Database (part 35 of 37)
Organism: Rattus norvegicus

- the compound results in increased positive regulation of estradiol secretion, in Plasma (PMID 25575453)
- the compound results in increased positive regulation of estradiol secretion, in Serum (PMID 29323181, 32380187)
- the compound results in decreased positive regulation of estrogen secretion, in Serum (PMID 28959593)
- the compound inhibits the reaction [Estradiol results in increased positive regulation of excitatory postsynaptic potential], in Dentate Gyrus (PMID 28255459)
- the compound results in increased positive regulation of extracellular matrix disassembly, in Liver (PMID 27925325)
- the compound promotes the reaction [[NG-Nitroarginine Methyl Ester results in increased positive regulation of fatty acid biosynthetic process] which results in increased abundance of Fatty Acids], in Liver (PMID 38029875)
- [the compound results in increased positive regulation of fatty acid biosynthetic process] which results in increased abundance of Fatty Acids, in Liver, Hepatocytes (PMID 38029875)
- the compound results in decreased positive regulation of flagellated sperm motility, in Epididymis (PMID 27539358)
- the compound results in increased positive regulation of follicle-stimulating hormone secretion, in Serum (PMID 35567931)
- the compound results in increased positive regulation of follicle-stimulating hormone secretion, in Blood, Plasma (PMID 37448361)
- the compound inhibits the reaction [INS protein results in increased positive regulation of glucose import], in Myoblasts, Skeletal, Cell Line (PMID 36328215)
- the compound results in increased positive regulation of glucose import, in Myoblasts, Skeletal, Cell Line (PMID 36328215)
- ESR1 protein promotes the reaction [[the compound results in increased positive regulation of glucose metabolic process] which results in increased positive regulation of glucose import], in Myoblasts, Skeletal, Cell Line (PMID 36328215)
- Fulvestrant inhibits the reaction [the compound results in increased positive regulation of glucose import], in Myoblasts, Skeletal, Cell Line (PMID 36328215)
- the compound results in increased positive regulation of glucose metabolic process, in Myoblasts, Skeletal, Cell Line (PMID 36328215)
- ESR1 protein promotes the reaction [the compound results in increased positive regulation of glucose metabolic process], in Myoblasts, Skeletal, Cell Line (PMID 36328215)
- [the compound co-treated with 4-nonylphenol] results in increased positive regulation of glutathione peroxidase activity, in Testis (PMID 30228064)
- the compound inhibits the reaction [4-nonylphenol results in increased positive regulation of glutathione peroxidase activity], in Testis (PMID 30228064)
- the compound results in decreased positive regulation of glutathione peroxidase activity, in Testis (PMID 27539358)
- the compound results in decreased positive regulation of glutathione peroxidase activity, in Serum (PMID 27539358)
- the compound promotes the reaction [Oligomycins results in increased positive regulation of glycolytic process], in Myoblasts, Skeletal, Cell Line (PMID 36328215)
- the compound results in increased positive regulation of glycolytic process, in Myoblasts, Skeletal, Cell Line, Transformed (PMID 31536778)
- [the compound co-treated with Dietary Fats] results in increased positive regulation of high-density lipoprotein particle clearance, in Blood, Serum (PMID 35945320)
- the compound results in decreased positive regulation of histone H3-K27 acetylation, in Testis (PMID 28067316)
- the compound results in increased positive regulation of histone H3-K27 trimethylation, in Mammary Glands, Animal (PMID 27697584)
- the compound results in decreased positive regulation of histone H3-K9 acetylation, in Testis (PMID 28067316)
- the compound results in increased positive regulation of histone H3-K9 acetylation, in Prostate (PMID 27478869)
- the compound results in decreased positive regulation of histone H4 acetylation, in Testis (PMID 28067316)
- [the compound co-treated with naringin] results in increased positive regulation of hydrolase activity, in Penis (PMID 32428650)
- the compound results in increased positive regulation of hydrolase activity, in Penis (PMID 32428650)
- naringin inhibits the reaction [the compound results in increased positive regulation of hydrolase activity], in Penis (PMID 32428650)
- naringin inhibits the reaction [[NG-Nitroarginine Methyl Ester co-treated with the compound] results in increased positive regulation of hydrolase activity], in Penis (PMID 32428650)
- [NG-Nitroarginine Methyl Ester co-treated with the compound] results in increased positive regulation of hydrolase activity, in Penis (PMID 32428650)
- the compound promotes the reaction [Mitogens results in increased positive regulation of immunoglobulin production], in Spleen, B-Lymphocytes (PMID 29427786)
- [the compound co-treated with 1,2-Dimethylhydrazine] results in increased positive regulation of inflammatory response, in Liver (PMID 39788208)
- the compound promotes the reaction [NG-Nitroarginine Methyl Ester results in increased positive regulation of inflammatory response], in Liver (PMID 38029875)
- the compound results in increased positive regulation of inflammatory response, in Liver, Portal System (PMID 33847390)
- Dietary Fats promotes the reaction [[the compound co-treated with 1,2-Dimethylhydrazine] results in increased positive regulation of inflammatory response], in Liver (PMID 39788208)
- Sodium Selenite inhibits the reaction [the compound results in increased positive regulation of inflammatory response], in Liver, Portal System (PMID 33847390)
- the compound results in increased positive regulation of insulin secretion, in Pancreas, Islets of Langerhans, Cell Line, Tumor (PMID 38844119)
- the compound results in increased positive regulation of insulin secretion involved in cellular response to glucose stimulus, in Plasma (PMID 27836638)
- the compound results in increased positive regulation of interleukin-6 production, in Serum (PMID 33315269)
- Nigella sativa oil inhibits the reaction [the compound results in increased positive regulation of interleukin-6 production], in Serum (PMID 33315269)
- thymoquinone inhibits the reaction [the compound results in increased positive regulation of interleukin-6 production], in Serum (PMID 33315269)
- the compound results in decreased positive regulation of intracellular estrogen receptor signaling pathway, in Uterus (PMID 26898831)
- the compound results in decreased positive regulation of iodide transmembrane transport, in Thyroid Gland, Epithelial Cells, Cell Line (PMID 26827900)
- [the compound results in decreased positive regulation of iodide transmembrane transport] which results in decreased uptake of Sodium Iodide, in Thyroid Gland, Epithelial Cells, Cell Line (PMID 26827900)
- the compound affects the reaction [Mitogens results in increased positive regulation of leukocyte proliferation], in Spleen, Leukocytes (PMID 29427786)
- the compound promotes the reaction [Lipopolysaccharides results in increased positive regulation of leukocyte proliferation], in Spleen, Leukocytes (PMID 29427786)
- the compound results in increased positive regulation of leukocyte proliferation, in Leukocytes, Spleen (PMID 29428349)
- the compound results in increased positive regulation of lipid catabolic process, in Testis (PMID 39549767)
- the compound results in increased positive regulation of lipid catabolic process, in Liver (PMID 35887390)
- the compound results in increased positive regulation of lipid catabolic process, in Testis, Serum (PMID 35567931)
- the compound results in increased positive regulation of lipid catabolic process, in Liver, Kidney, Pancreas (PMID 37715411)
- the compound results in increased positive regulation of lipid catabolic process, in Blood, Serum (PMID 33847390, 37682394)
- the compound results in increased positive regulation of lipid catabolic process, in Blood, Plasma (PMID 37448361)
- the compound results in increased positive regulation of lipid catabolic process, in Ovary (PMID 37448361)
- Sodium Selenite inhibits the reaction [the compound results in increased positive regulation of lipid catabolic process], in Blood, Serum (PMID 33847390)
- Sodium Selenite inhibits the reaction [the compound results in increased positive regulation of lipid catabolic process], in Testis (PMID 39549767)
- Zinc Oxide inhibits the reaction [the compound results in increased positive regulation of lipid catabolic process], in Blood, Serum (PMID 37682394)
- the compound results in increased positive regulation of long-term synaptic potentiation, in Hippocampus, Neurons, Cells, Cultured (PMID 29278848)
- Estradiol inhibits the reaction [the compound results in increased positive regulation of long-term synaptic potentiation], in Dentate Gyrus (PMID 28255459)
- Fulvestrant inhibits the reaction [the compound results in increased positive regulation of long-term synaptic potentiation], in Dentate Gyrus (PMID 28255459)
- SB 203580 inhibits the reaction [the compound results in increased positive regulation of long-term synaptic potentiation], in Hippocampus, Neurons, Cells, Cultured (PMID 29278848)
- U 0126 inhibits the reaction [the compound results in increased positive regulation of long-term synaptic potentiation], in Dentate Gyrus (PMID 28255459)
- the compound results in increased positive regulation of luteinizing hormone secretion, in Blood, Plasma (PMID 37448361)
- the compound results in decreased positive regulation of macrophage proliferation, in Macrophages, Spleen (PMID 29428349)
- the compound results in increased positive regulation of mitochondrial DNA replication, in Granulosa Cells, Cells, Cultured (PMID 30194976)
- the compound results in decreased positive regulation of mitochondrial membrane potential, in Myocytes, Cardiac (PMID 25572651)
- the compound results in decreased positive regulation of multicellular organism growth, in Body Regions (PMID 29596923)
- the compound results in decreased positive regulation of multicellular organism growth (PMID 27143994)
- the compound results in increased positive regulation of multicellular organism growth, in Body Regions (PMID 32145629)
- the compound results in increased positive regulation of necrotic cell death, in Liver, Hepatocytes (PMID 30057697)
- the compound results in increased positive regulation of necrotic cell death, in PC12 Cells (PMID 29552716)
- the compound results in increased positive regulation of necrotic cell death, in Liver (PMID 35887390)
- [Sodium Selenite co-treated with alpha-Tocopherol] inhibits the reaction [the compound results in increased positive regulation of necrotic cell death], in Liver, Hepatocytes (PMID 30057697)
- the compound results in increased positive regulation of neuron death, in CA1 Region, Hippocampal (PMID 32380187)
- [the compound co-treated with NGF protein] results in increased positive regulation of neuron projection development, in PC12 Cells (PMID 37843801)
- cyanidin promotes the reaction [[the compound co-treated with NGF protein] results in increased positive regulation of neuron projection development], in PC12 Cells (PMID 37843801)
- the compound results in increased positive regulation of neutrophil extravasation, in Pancreas (PMID 32339907)
- the compound results in increased positive regulation of nitric oxide biosynthetic process, in Brain (PMID 34505250)
- the compound results in increased positive regulation of nitric oxide biosynthetic process, in Liver, Kidney, Pancreas (PMID 37715411)
- Grape Seed Proanthocyanidins inhibits the reaction [the compound results in increased positive regulation of nitric oxide biosynthetic process], in Brain (PMID 34505250)
- the compound affects the reaction [4-nonylphenol results in increased positive regulation of organ growth], in Epididymis (PMID 30228064)
- the compound analog results in increased positive regulation of organ growth, in Testis (PMID 36214340)
- the compound results in decreased positive regulation of organ growth, in Testis (PMID 29596923)
- the compound results in decreased positive regulation of organ growth, in Epididymis (PMID 29596923)
- the compound results in increased positive regulation of organ growth, in Pituitary Gland (PMID 27830003)
- the compound results in increased positive regulation of organ growth, in Uterus (PMID 27473340)
- the compound results in increased positive regulation of organ growth, in Prostate (PMID 29323181)
- the compound results in increased positive regulation of organ growth, in Spleen (PMID 32145629)
- the compound results in increased positive regulation of p38MAPK cascade, in Basophils, Cell Line, Tumor (PMID 27743673)
- the compound results in increased positive regulation of peptidase activity, in Plasma (PMID 32428650)
- naringin inhibits the reaction [the compound results in increased positive regulation of peptidase activity], in Plasma (PMID 32428650)
- naringin inhibits the reaction [[NG-Nitroarginine Methyl Ester co-treated with the compound] results in increased positive regulation of peptidase activity], in Plasma (PMID 32428650)
- [NG-Nitroarginine Methyl Ester co-treated with the compound co-treated with naringin] results in increased positive regulation of peptidase activity, in Plasma (PMID 32428650)
- [NG-Nitroarginine Methyl Ester co-treated with the compound] results in increased positive regulation of peptidase activity, in Plasma (PMID 32428650)
- NG-Nitroarginine Methyl Ester promotes the reaction [the compound results in increased positive regulation of peptidase activity], in Plasma (PMID 32428650)
- the compound inhibits the reaction [Testosterone results in increased positive regulation of protein import into nucleus], in Ameloblasts, Cell Line (PMID 27684650)
- the compound inhibits the reaction [[Testosterone results in increased positive regulation of protein import into nucleus] which affects the localization of AR protein], in Ameloblasts, Cell Line (PMID 27684650)
- the compound results in increased positive regulation of protein processing in phagocytic vesicle, in Testis (PMID 30228064)
- [the compound results in increased susceptibility to 4-nonylphenol] which results in increased positive regulation of protein processing in phagocytic vesicle, in Testis (PMID 30228064)
- the compound results in increased positive regulation of protein serine/threonine kinase activity, in Testis (PMID 27539358)
- the compound results in increased positive regulation of purine nucleotide catabolic process, in Liver (PMID 24449424)
- the compound promotes the reaction [NG-Nitroarginine Methyl Ester results in increased positive regulation of reactive oxygen species biosynthetic process], in Liver, Hepatocytes (PMID 38029875)
- the compound results in increased positive regulation of reactive oxygen species biosynthetic process, in Testis (PMID 29940534)
- the compound results in increased positive regulation of reactive oxygen species biosynthetic process, in Granulosa Cells, Cells, Cultured (PMID 30194976)
- the compound results in increased positive regulation of reactive oxygen species biosynthetic process, in PC12 Cells, Mitochondria (PMID 38006930)
- the compound results in increased positive regulation of reactive oxygen species biosynthetic process, in Liver, Hepatocytes (PMID 38029875)
- the compound results in increased positive regulation of reactive oxygen species biosynthetic process, in Testis, Leydig Cells, Cell Line, Tumor (PMID 37105472)
- the compound results in increased positive regulation of reactive oxygen species biosynthetic process, in Pancreas, Islets of Langerhans, Cell Line, Tumor (PMID 38844119)
- cyanidin-3-O-beta-glucopyranoside inhibits the reaction [the compound results in increased positive regulation of reactive oxygen species biosynthetic process], in Testis, Leydig Cells, Cell Line, Tumor (PMID 37105472)
- protocatechuic acid inhibits the reaction [the compound results in increased positive regulation of reactive oxygen species biosynthetic process], in Testis, Leydig Cells, Cell Line, Tumor (PMID 37105472)
- [Dibutyl Phthalate co-treated with the compound co-treated with Diethylhexyl Phthalate] results in increased positive regulation of response to oxidative stress, in Testis (PMID 33348264)
- the compound analog results in increased positive regulation of stem cell proliferation, in Testis (PMID 36214340)
- the compound results in increased positive regulation of stem cell proliferation, in Prostate, Epithelial Cells, Cells, Cultured (PMID 30387366)
- Estradiol promotes the reaction [the compound results in increased positive regulation of stem cell proliferation], in Prostate, Epithelial Cells, Cells, Cultured (PMID 30387366)
- the compound results in increased positive regulation of superoxide anion generation, in Liver, Hepatocytes (PMID 38029875)
- [Dibutyl Phthalate co-treated with the compound co-treated with Diethylhexyl Phthalate] results in increased positive regulation of superoxide anion generation, in Testis (PMID 33348264)
- the compound inhibits the reaction [4-nonylphenol results in increased positive regulation of superoxide dismutase activity], in Testis (PMID 30228064)
- the compound results in decreased positive regulation of superoxide dismutase activity, in Testis (PMID 27539358)
- the compound results in decreased positive regulation of superoxide dismutase activity, in Serum (PMID 27539358)
- the compound inhibits the reaction [Dihydrotestosterone results in increased positive regulation of synapse assembly], in Hippocampus, Neurons, Cells, Cultured (PMID 29278848)
- the compound inhibits the reaction [Estradiol results in increased positive regulation of synapse assembly], in Hippocampus, Neurons, Cells, Cultured (PMID 29278848)
- the compound results in increased positive regulation of synapse assembly, in Hippocampus, Neurons, Cells, Cultured (PMID 29278848)
- Fulvestrant inhibits the reaction [the compound results in increased positive regulation of synapse assembly], in Hippocampus, Neurons, Cells, Cultured (PMID 29278848)
- SB 203580 inhibits the reaction [the compound results in increased positive regulation of synapse assembly], in Hippocampus, Neurons, Cells, Cultured (PMID 29278848)
- U 0126 inhibits the reaction [the compound results in increased positive regulation of synapse assembly], in Hippocampus, Neurons, Cells, Cultured (PMID 29278848)
- the compound promotes the reaction [Dietary Fats results in increased positive regulation of systemic arterial blood pressure], in Cardiovascular System (PMID 31489946)
- the compound results in increased positive regulation of systemic arterial blood pressure, in Carotid Arteries (PMID 30496632)
- the compound results in increased positive regulation of systemic arterial blood pressure, in Cardiovascular System (PMID 31489946)
- Dietary Fats promotes the reaction [the compound results in increased positive regulation of systemic arterial blood pressure], in Cardiovascular System (PMID 31489946)
- Resveratrol inhibits the reaction [the compound results in increased positive regulation of systemic arterial blood pressure], in Cardiovascular System (PMID 31489946)
- the compound analog results in increased positive regulation of testosterone secretion, in Serum (PMID 36214340)
- the compound inhibits the reaction [4-nonylphenol results in increased positive regulation of testosterone secretion], in Serum (PMID 30228064)
- the compound results in decreased positive regulation of testosterone secretion, in Plasma (PMID 25575453)
- the compound results in decreased positive regulation of testosterone secretion, in Serum (PMID 27539358)
- the compound results in increased positive regulation of testosterone secretion, in Seminiferous Tubules (PMID 29524480)
- the compound results in increased positive regulation of testosterone secretion, in Testis (PMID 29524480)
- the compound results in increased positive regulation of testosterone secretion, in Serum (PMID 34973380)
- the compound results in increased positive regulation of testosterone secretion, in Blood, Serum (PMID 37837293)
- the compound results in increased positive regulation of thyroid hormone mediated signaling pathway, in Pituitary Gland, Cell Line, Tumor (PMID 29146198)
- 18alpha-glycyrrhetinic acid inhibits the reaction [the compound results in increased positive regulation of tumor necrosis factor production], in Brain (PMID 35699857)
- the compound results in increased positive regulation of tumor necrosis factor production, in Brain (PMID 35699857)
- the compound results in increased positive regulation of tumor necrosis factor production, in Serum (PMID 33315269)
- Nigella sativa oil inhibits the reaction [the compound results in increased positive regulation of tumor necrosis factor production], in Serum (PMID 33315269)
- thymoquinone inhibits the reaction [the compound results in increased positive regulation of tumor necrosis factor production], in Serum (PMID 33315269)
- 18alpha-glycyrrhetinic acid inhibits the reaction [the compound results in increased positive regulation of tyrosine phosphorylation of STAT protein], in Brain (PMID 35699857)
- the compound results in increased positive regulation of tyrosine phosphorylation of STAT protein, in Brain (PMID 35699857)
- the compound affects presynaptic signal transduction, in Brain, Hippocampus, Neurons, Cells, Cultured (PMID 37495067)
- [the compound co-treated with tributyltin] results in decreased proestrus (PMID 31129395)
- the compound inhibits the reaction [Cholesterol results in increased progesterone biosynthetic process], in Granulosa Cells, Cells, Cultured (PMID 28859904)
- the compound results in decreased progesterone biosynthetic process, in Granulosa Cells, Cells, Cultured (PMID 28859904)
- the compound results in decreased progesterone biosynthetic process, in Plasma (PMID 31424294)
- the compound results in decreased progesterone biosynthetic process (PMID 31063457)
- the compound affects progesterone metabolic process, in Serum (PMID 35429613)
- [the compound affects progesterone metabolic process] which results in increased abundance of Progesterone, in Serum (PMID 35429613)
- the compound analog affects progesterone metabolic process, in Serum (PMID 33582552)
- [the compound analog affects progesterone metabolic process] which results in decreased abundance of Progesterone, in Serum (PMID 33582552)
- the compound results in increased prostate gland morphogenetic growth, in Prostate (PMID 31771501)
- the compound affects prostate gland stromal morphogenesis, in Prostate (PMID 26260748)
- Genistein inhibits the reaction [the compound affects prostate gland stromal morphogenesis], in Prostate (PMID 26260748)
- the compound affects prostate glandular acinus morphogenesis, in Prostate (PMID 26260748)
- Genistein inhibits the reaction [the compound affects prostate glandular acinus morphogenesis], in Prostate (PMID 26260748)
- the compound results in decreased protein disulfide isomerase activity, in Brain (PMID 25122773)
- the compound results in increased protein glycosylation, in Serum (PMID 32339907)
- [the compound results in increased protein glycosylation] which results in increased abundance of Glycated Hemoglobin, in Serum (PMID 32339907)
- the compound results in increased protein kinase B signaling, in Sertoli Cells (PMID 24464975)
- the compound results in increased protein kinase B signaling, in Cells, Cultured (PMID 24464975)
- the compound results in increased protein oxidation, in Liver, Mitochondria (PMID 26450347)
- [Diethylhexyl Phthalate co-treated with Dibutyl Phthalate co-treated with the compound] results in decreased protein oxidation, in Lung (PMID 34793900)
- the compound results in decreased protein secretion, in Serum (PMID 35648353)
- the compound promotes the reaction [NG-Nitroarginine Methyl Ester results in increased P-type sodium:potassium-exchanging transporter activity], in Kidney (PMID 37718616)
- the compound affects pyramidal neuron development, in Hippocampus (PMID 30312744)
- the compound results in decreased pyruvate biosynthetic process, in Hippocampus (PMID 30761779)
- Acetylcysteine inhibits the reaction [the compound results in increased reactive oxygen species biosynthetic process], in Sertoli Cells (PMID 27189055)
- [the compound analog results in increased reactive oxygen species biosynthetic process] which results in increased abundance of Reactive Oxygen Species, in Leydig Cells (PMID 35427877)
- the compound results in increased reactive oxygen species biosynthetic process, in Thyroid Gland, Cell Line, Transformed (PMID 26982218)
- the compound results in increased reactive oxygen species biosynthetic process, in Sertoli Cells (PMID 27189055)
- the compound results in increased reactive oxygen species biosynthetic process, in Ovary (PMID 31424294)
- Acetylcysteine inhibits the reaction [[the compound affects reactive oxygen species metabolic process] which results in increased abundance of Reactive Oxygen Species], in Kidney, Mitochondria (PMID 30641872)
- Acetylcysteine inhibits the reaction [[the compound affects reactive oxygen species metabolic process] which results in increased abundance of Reactive Oxygen Species], in Liver, Mitochondria (PMID 30641872)
- Acetylcysteine inhibits the reaction [the compound results in increased reactive oxygen species metabolic process], in Pancreas, Cell Line, Transformed (PMID 25344109)
- Acetylcysteine inhibits the reaction [the compound results in increased reactive oxygen species metabolic process], in Spermatozoa (PMID 20815788)
- Acetylcysteine inhibits the reaction [[the compound results in increased reactive oxygen species metabolic process] which results in increased abundance of Reactive Oxygen Species], in Insulin-Secreting Cells, Cell Line, Tumor (PMID 35563431)
- AGT protein promotes the reaction [[the compound affects reactive oxygen species metabolic process] which results in increased abundance of Reactive Oxygen Species], in Kidney, Cells, Cultured (PMID 37718616)
- the compound affects reactive oxygen species metabolic process, in Liver (PMID 24768697)
- the compound affects reactive oxygen species metabolic process, in Blood (PMID 24705360)
- the compound affects reactive oxygen species metabolic process, in PC12 Cells, Intracellular Space (PMID 33582411)
- the compound affects reactive oxygen species metabolic process, in Kidney, Mitochondria (PMID 30641872)
- the compound affects reactive oxygen species metabolic process, in Liver, Mitochondria (PMID 30641872)
- the compound affects reactive oxygen species metabolic process, in Kidney, Cells, Cultured (PMID 37718616)
- [the compound affects reactive oxygen species metabolic process] which results in increased abundance of Reactive Oxygen Species, in PC12 Cells, Intracellular Space (PMID 33582411)
- [the compound affects reactive oxygen species metabolic process] which results in increased abundance of Reactive Oxygen Species, in Kidney, Mitochondria (PMID 30641872)
- [the compound affects reactive oxygen species metabolic process] which results in increased abundance of Reactive Oxygen Species, in Liver, Mitochondria (PMID 30641872)
- [the compound affects reactive oxygen species metabolic process] which results in increased abundance of Reactive Oxygen Species, in Kidney, Cells, Cultured (PMID 37718616)
- the compound promotes the reaction [[AGT protein affects reactive oxygen species metabolic process] which results in increased abundance of Reactive Oxygen Species], in Kidney, Cells, Cultured (PMID 37718616)
- the compound promotes the reaction [[NG-Nitroarginine Methyl Ester results in increased reactive oxygen species metabolic process] which results in increased abundance of Reactive Oxygen Species], in Erythrocytes (PMID 34797181)
- the compound results in increased reactive oxygen species metabolic process, in Plasma (PMID 24625398)
- the compound results in increased reactive oxygen species metabolic process, in Leydig Cells (PMID 24472609)
- the compound results in increased reactive oxygen species metabolic process, in Pancreas, Cell Line, Transformed (PMID 25344109)
- the compound results in increased reactive oxygen species metabolic process, in Spermatozoa (PMID 20815788)
- the compound results in increased reactive oxygen species metabolic process, in Insulin-Secreting Cells, Cell Line, Tumor (PMID 35563431)
- the compound results in increased reactive oxygen species metabolic process, in Hippocampus (PMID 37843661)
- the compound results in increased reactive oxygen species metabolic process, in Cerebral Cortex (PMID 37843661)
- [the compound results in increased reactive oxygen species metabolic process] which results in increased abundance of Reactive Oxygen Species, in Insulin-Secreting Cells, Cell Line, Tumor (PMID 35563431)
- [the compound results in increased reactive oxygen species metabolic process] which results in increased abundance of Reactive Oxygen Species, in Hippocampus (PMID 37843661)
- [the compound results in increased reactive oxygen species metabolic process] which results in increased abundance of Reactive Oxygen Species, in Cerebral Cortex (PMID 37843661)
- Drugs, Chinese Herbal inhibits the reaction [the compound results in increased reactive oxygen species metabolic process], in Plasma (PMID 24625398)
- the compound results in decreased reflex, in Spinal Cord, Motor Neurons (PMID 25595991)
- Tamoxifen inhibits the reaction [the compound results in decreased reflex], in Spinal Cord, Motor Neurons (PMID 25595991)
- the compound affects regulation of cell size, in Motor Neurons (PMID 27022676)
- the compound affects regulation of cell size, in Hippocampus, Neurons (PMID 33441873)

Compound: bisphenol A (MeSH C006780)
